tRNA (adenine-N(6)-)-methyltransferase (yfiC, b2575, UniProt P31825); also called tRNA m6A37 methyltransferase

Organism: Escherichia coli K-12 MG1655
EC: 2.1.1.223
Location: Cytoplasm (Potential)
General function: Involved in nucleic acid binding
Specific function: Specifically methylates the adenine in position 37 of tRNA(Val)

Reactions:
S-Adenosylmethionine + tRNA <=> S-Adenosylhomocysteine + tRNA containing N6-methyladenine

Metabolites:
S-Adenosylhomocysteine

Gene Ontology:
Function: binding; catalytic activity; methyltransferase activity; nucleic acid binding; transferase activity; transferase activity, transferring one-carbon groups
Process: cellular metabolic process; metabolic process; methylation; one-carbon metabolic process

References:
PMID 9278503, PMID 19383770, PMID 16738553